BCR (Homo sapiens): relations recorded in NCI Pathway Interaction Database
These relations were computed from reaction records, so a cited paper may support only one of the underlying steps.

BCR catalyses a step that follows the step catalysed by PIP5K1A [PMID 1319997, 1374684, 1381348, 2466336, 2558572, 2833705 and 135 more].